CHEK2
Organism: Homo sapiens
Modification: phosphorylation
Protein name: Serine/threonine-protein kinase Chk2

Substrates and sites (the sources may list a subunit or partner of the modifying enzyme):
- AATF: Ser141 [HPRD, KEA; PMID 17157788]; Ser143 [PhosphoSite, SIGNOR; PMID 17157788]; Ser477 [PhosphoSite, SIGNOR; PMID 17157788]; Ser510 [PhosphoSite, SIGNOR; PMID 17157788]
- AURKB: Ser331 [PhosphoSite, SIGNOR; PMID 24798733]
- BAIAP2L1: Ser331 [PhosphoSite, REACH, Sparser; PMID 28647685]
- BDNF: Thr62 [PhosphoSite]; Thr144 [PhosphoSite]
- BECN1: Ser90 [PhosphoSite, REACH, SIGNOR; PMID 32187724]; Ser93 [PhosphoSite, REACH, SIGNOR; PMID 32187724]
- BLM: Thr182 [PhosphoSite, SIGNOR; PMID 26028025]
- BRCA1: Ser692 [KEA; PMID 10724175, 12111733, 14701743]; Ser941 [HPRD; PMID 10724175]; Ser988 [HPRD, KEA, PhosphoNetworks, PhosphoSite, REACH, RLIMS-P, Reactome, SIGNOR, Sparser, dbPTM, phosphoELM; PMID 10724175, 12111733, 14701743, 11376695, 15485917, 16822724, 17118344, 17603999, 18804494, 20860841, 20952512, 22193408, 22743550, 22921572, 22941656, 23388117, 24348208, 24492479, 24986639, 25659039, 26383678, 27170701, 30327455, 32046255, 32185139, 32257107, 33322746, 33397362, 34301763, 34998176, 20364141]
- BRCA2: Thr3387 [REACH, RLIMS-P, Reactome, Sparser, dbPTM; PMID 22743550, 24627786, 26610585, 18317453]
- CDC25A: Ser124 [HPRD, KEA, NCI-PID, PhosphoNetworks, PhosphoSite, REACH, RLIMS-P, Reactome, SIGNOR, Sparser, dbPTM, phosphoELM; PMID 11298456, 12399544, 12676583, 12759351, 16682204, 19062161, 20514219, 20587702, 20860841, 21222199, 22263797, 27038604, 29725502, 30266203, 33364954, 9836640, 14681206]; Ser178 [HPRD, KEA, PhosphoSite, REACH, SIGNOR, phosphoELM; PMID 12676583, 14559997, 20860841, 28951130]; Ser239 [HPRD, KEA; PMID 12676583]; Ser253 [HPRD, KEA, PhosphoNetworks; PMID 12676583]; Ser279 [HPRD, KEA, PhosphoSite, REACH, SIGNOR, dbPTM, phosphoELM; PMID 12676583, 20860841]; Ser293 [HPRD, KEA, PhosphoSite, REACH, SIGNOR, dbPTM, phosphoELM; PMID 12676583, 20860841]
- CDC25C: Ser216 [HPRD, KEA, NCI-PID, PhosphoNetworks, PhosphoSite, REACH, RLIMS-P, Reactome, SIGNOR, Sparser, phosphoELM; PMID 10557092, 11333986, 11551930, 20068231, 9278512, 9543386, 10681541, 10744722, 12941695, 15150265, 15629715, 15791647, 9278511, 9836640, 10097108, 10435585, 11240139, 11557032, 11583839, 11728459, 12505356, 12711320, 12835754, 15073169, 15282313, 15707569, 16481012, 16488126, 17097061, 18321553, 19165865, 20599567, 20637859, 20860841, 21152443, 21924579, 22842784, 23705030, 23788960, 23880065, 24503238, 24906315, 25914884, 26485758, 26633535, 27252650, 27427153, 27801830, 28094252, 29302370, 29425806, 29774099, 30400903, 32393310, 32518522, 33322746, 33628174]
- CDK11B: Ser752 [PhosphoSite]
- CDS1: Ser35 [KEA; PMID 10973490]; Thr68 [KEA; PMID 10973490]
- CHEK2: Ser19 [HPRD, KEA, PhosphoSite, phosphoELM; PMID 10973490]; Ser33 [HPRD, PhosphoSite, phosphoELM]; Ser35 [HPRD, KEA, PhosphoSite, phosphoELM; PMID 10973490]; Thr68 [HPRD, KEA, PhosphoSite, REACH, RLIMS-P, SIGNOR, phosphoELM; PMID 10973490, 11901158, 12242661, 12493754, 15700044, 16481012, 26516160]; Ser120 [KEA, PhosphoSite; PMID 18538787]; Ser140 [PhosphoSite, Sparser; PMID 19187753]; Ser163 [PhosphoSite]; Ser183 [PhosphoSite]; Thr225 [KEA, PhosphoSite; PMID 18538787]; Ser260 [PhosphoSite]; Thr268 [PhosphoSite]; Ser303 [PhosphoSite]; Thr354 [HPRD, KEA; PMID 11390408]; Thr358 [HPRD, KEA; PMID 11390408]; Ser379 [KEA, PhosphoSite, RLIMS-P, Reactome, SIGNOR; PMID 18644861, 25404613]; Thr383 [HPRD, KEA, PhosphoSite, RLIMS-P, Reactome, SIGNOR, phosphoELM; PMID 11390408, 12805407, 11901158, 12454775, 24798733]; Thr387 [HPRD, KEA, PhosphoSite, RLIMS-P, Reactome, SIGNOR, phosphoELM; PMID 11390408, 12805407, 11901158, 15361830, 16941491, 20713355, 26158765]; Ser422 [PhosphoSite]; Thr426 [HPRD, KEA, PhosphoSite, phosphoELM; PMID 11390408]; Thr430 [HPRD, KEA, PhosphoSite, phosphoELM; PMID 11390408]; Thr432 [KEA, PhosphoSite, RLIMS-P; PMID 15213307, 25404613]; Ser435 [KEA, PhosphoSite; PMID 18538787]; Thr475 [PhosphoSite]; Ser478 [PhosphoSite]; Ser487 [HPRD, KEA; PMID 11390408, 12805407]; Ser516 [HPRD, KEA, PhosphoSite, RLIMS-P, SIGNOR, phosphoELM; PMID 11390408, 12805407, 12855706, 21239475, 22004065, 23855452, 27121056, 27935866]; Ser559 [HPRD, KEA, PhosphoSite, phosphoELM; PMID 11390408, 12805407]
- E2F1: Ser364 [HPRD, KEA, PhosphoNetworks, PhosphoSite, REACH, SIGNOR, Sparser, phosphoELM; PMID 12717439, 15585169, 19473886, 20860841, 22180494, 22558186, 23219173, 25101673, 27679857, 33322746]
- E2F3: Ser124 [PhosphoSite]
- ELAVL1: Ser88 [PhosphoSite, REACH, RLIMS-P, SIGNOR, Sparser; PMID 21745814, 21930182, 22201738, 22936947, 25841271, 26819413, 26821046, 27307117]; Ser100 [PhosphoSite, REACH, RLIMS-P, SIGNOR, Sparser; PMID 21745814, 21930182, 22201738, 22608259, 22936947, 25841271, 26821046, 30294283]; Thr118 [PhosphoSite, REACH, RLIMS-P, SIGNOR, Sparser; PMID 20798862, 21745814, 21930182, 22201738, 26821046, 27307117]
- FOXM1: Ser361 [PhosphoSite]; Ser376 [PhosphoSite, SIGNOR, dbPTM; PMID 17101782]
- H1-2: Ser36 [HPRD, PhosphoSite, phosphoELM]; Ser55 [PhosphoSite]; Ser89 [PhosphoSite]; Thr92 [PhosphoSite]; Thr167 [PhosphoSite]
- INCENP: Ser91 [PhosphoSite, SIGNOR, Sparser; PMID 33355621]
- LATS2: Ser172 [PhosphoSite]; Ser380 [HPRD, PhosphoSite, phosphoELM]; Ser408 [PhosphoSite]; Ser446 [PhosphoSite]
- MAPT: Ser262 [PhosphoSite]; Ser579 [REACH, SIGNOR, Sparser; PMID 20159774, 20466736, 21215781, 23550703]; Ser597 [HPRD, PhosphoSite, phosphoELM]
- MDM4: Ser342 [HPRD, KEA, NCI-PID, PhosphoSite, REACH, Reactome, SIGNOR, Sparser, dbPTM; PMID 16163388, 19573810, 20860841, 26095524, 28690977, 33322746]; Ser367 [HPRD, KEA, NCI-PID, PhosphoSite, REACH, RLIMS-P, Reactome, SIGNOR, Sparser, dbPTM; PMID 16163388, 16511560, 17110929, 16511572, 18356162, 19573810, 20860841, 23002429, 28690977, 30689920, 33322746]
- MPEG1: Thr288 [RLIMS-P, SIGNOR; PMID 24798733]
- PKM: Ser100 [PhosphoSite, REACH; PMID 34244606]
- PLIN2: Tyr232 [PhosphoSite]
- PLIN3: Tyr251 [PhosphoSite]
- PML: Ser117 [HPRD, PhosphoSite, REACH, SIGNOR, Sparser, dbPTM; PMID 12402044, 19473886, 23293771, 23316480, 25482067, 29416846, 32579110, 33322746]
- PSME3: Ser247 [PhosphoSite, REACH, SIGNOR; PMID 25361978]
- RASGRF1: Ser287 [SIGNOR; PMID 17110335]
- RB1: Ser612 [HPRD, PhosphoSite, REACH, SIGNOR, dbPTM, phosphoELM; PMID 17380128, 18650841, 24466208]
- REV3L: Ser1075 [PhosphoSite]
- SIAH2: Thr26 [PhosphoSite, REACH, RLIMS-P; PMID 26751770]; Ser28 [PhosphoSite]; Ser68 [PhosphoSite]; Thr119 [PhosphoSite]
- SOD1: Ser60 [REACH, SIGNOR; PMID 24647101, 30576923]; Ser99 [REACH, SIGNOR; PMID 24647101, 30576923]
- TP53: Ser15 [HPRD, PhosphoSite, REACH, SIGNOR, Sparser, phosphoELM; PMID 10656682, 10673501, 10710310, 15279786, 17339337, 18802408, 19373929, 20183804, 20514219, 24553354, 24561200, 24726884, 25247188, 26042776, 26733491, 27258263, 29963241, 32660118, 33431809]; Thr18 [HPRD, PhosphoSite, REACH, SIGNOR, Sparser, phosphoELM; PMID 10656682, 10673501, 10710310, 15279786, 17339337, 22778557, 32518522, 34440406]; Ser20 [HPRD, KEA, NCI-PID, PhosphoSite, REACH, RLIMS-P, Reactome, SIGNOR, Sparser, dbPTM, phosphoELM; PMID 10673501, 10801407, 11551930, 11709713, 11875057, 12111733, 12242661, 12548019, 15254178, 15489221, 17339337, 10673500, 10710310, 11063934, 11173129, 11223026, 11728459, 12052256, 12957542, 15279785, 15279786, 15467443, 15700044, 16893723, 17118344, 18614044, 18725978, 18778462, 18812180, 19473886, 19544417, 19923893, 19929178, 20081365, 20096447, 20183804, 20526329, 20651945, 20860841, 20950777, 21197464, 21593792, 21625617, 22420423, 22649771, 22778557, 22797063, 22891162, 23144912, 23316480, 23351141, 23470866, 23675047, 23843721, 23892398, 24358900, 24553354, 25174607, 25247188, 25372714, 25404613, 25823026, 27258263, 28038466, 28140789, 29761796, 29805302, 29963241, 30534074, 32257107, 32518522, 32660118, 33322746, 33514736, 33855023, 33924934, 34072430, 34440406, 10570149, 11447225, 12810724, 20041275]; Ser37 [HPRD, PhosphoNetworks, PhosphoSite, SIGNOR, phosphoELM; PMID 10656682, 10673501, 10710310, 15659650]; Ser366 [HPRD, PhosphoNetworks, PhosphoSite, REACH, SIGNOR; PMID 10673501, 15659650, 19933256, 21187893, 21526939]; Ser378 [HPRD, PhosphoSite, REACH, SIGNOR, phosphoELM; PMID 10710310, 15659650, 17339337, 19933256, 21187893, 21526939]
- TRIM28: Ser473 [HPRD, PhosphoSite, REACH, RLIMS-P, SIGNOR, Sparser, phosphoELM; PMID 21851590, 22715096, 23050241, 23109886, 23219173, 24754998, 25404613, 26158765, 28847828, 29035535, 30323812, 33322746]
- TRIM32: Ser55 [SIGNOR; PMID 37943659]
- TTK: Thr288 [PhosphoSite, REACH, RLIMS-P, SIGNOR, Sparser; PMID 19151762, 24764296, 24798733, 25265012, 26531827]
- VHL: Ser111 [PhosphoSite, SIGNOR, Sparser; PMID 22071692, 23315288, 32603638]
- XRCC1: Ser184 [PhosphoSite]; Ser210 [PhosphoSite]; Thr284 [PhosphoSite, REACH, SIGNOR, Sparser; PMID 18971944, 19497792, 20471329, 24947324, 31808793]